Drug group: beta1-Adrenergic receptor antagonist
KEGG drug group DG01461

## Class
  Cardiovascular agent
  DG01466  Adrenergic receptor antagonist
  DG01464  beta-Adrenergic receptor antagonist (Beta blocker)

## Members
  D05587  Practolol (USAN)
  Metoprolol
  D02358  Metoprolol (USAN/INN)
  D00601  Metoprolol tartrate (JP19/USP)  <JP/US>
  D00635  Metoprolol succinate (USP)  <US>
  D05011  Metoprolol fumarate (USP)
  D00235  Atenolol (JP19/USP/INN)  <JP/US>
  Acebutolol
  D02338  Acebutolol (USAN/INN)
  D00597  Acebutolol hydrochloride (JP19/USP)  <US>
  Betaxolol
  D07526  Betaxolol (INN)
  D00598  Betaxolol hydrochloride (JP19/USP)  <JP/US>
  Bisoprolol
  D02342  Bisoprolol (JAN/USAN/INN)  <JP>
  D00634  Bisoprolol fumarate (JP19/USP)  <JP/US>
  Celiprolol
  D07660  Celiprolol (INN)
  D01741  Celiprolol hydrochloride (JAN/USAN)  <JP>
  Esmolol
  D07916  Esmolol (INN)
  D00644  Esmolol hydrochloride (JAN/USP)  <JP/US>
  D06646  Epanolol (USAN/INN)
  D01471  Esatenolol (JAN/INN)
  Nebivolol
  D05127  Nebivolol (USAN/INN)
  D06622  Nebivolol hydrochloride (USAN)  <US>
  D07184  Talinolol (INN)
  Landiolol
  D12410  Landiolol (USAN/INN)
  D01847  Landiolol hydrochloride (JAN/USAN)  <JP/US>
  D03449  Cetamolol hydrochloride (USAN)
  D03490  Cicloprolol hydrochloride (USAN)
  D04710  Levobetaxolol hydrochloride (USAN)
